# DLD, dihydrolipoamide dehydrogenase (Macaca mulatta)

Lipid-related gene in the LIPID MAPS Proteome Database (LMP014022). Gene ID 700494.

Alternate names: dihydrolipoamide dehydrogenase;
Map Location: chromosome:3